Pathway figure: The Potential Role of Hedgehog Signaling in the Luminal/Basal Phenotype of Breast Epithelia and in Breast Cancer Invasion and Metastasis
Paper: The Potential Role of Hedgehog Signaling in the Luminal/Basal Phenotype of Breast Epithelia and in Breast Cancer Invasion and Metastasis. Arwa Flemban, et al. Cancers (Basel). 2015 Sep;7(3):1863-1884. PMC4586799
Possible Homo sapiens genes, matched automatically to the figure's text: DHH, GLI1, IHH, SMO, SUFU, GSK3B

Caption: The Hedgehog signaling pathway. (A) The canonical hedgehog signaling components, the secreted ligands (Sonic Hedgehog (Shh), Indian Hedgehog (Ihh), and Desert Hedgehog (Dhh)) and the Patched family hedgehog receptors Patched-1 (Ptch-1) and Patched-2 (Ptch-2). Both patched receptors antagonize the function of the Smoothened (Smo) transmembrane effector protein in the absence of the ligand, therefore inhibiting the expression of one or more of the Gli (Glioma-associated oncogene homologue) family of transcription factors (Gli-2 or Gli-3) [,,,]. In the absence of ligand, Gli is sequestered in the cytoplasm by binding to form a large complex protein with the Kinesin-like Costal2 and the serine-threonine kinase Fused [,,,,]; (B) Hedgehog signaling can be activated through three known non-canonical pathways, including Shh-mediated ERK activation in mammary epithelial cells, Wnt signaling pathway involvement in the expression and function of Gli proteins, and the atypical interaction of core Hh pathway components with each other [,,].
